Galactose Degradation/Leloir Pathway (SMP0000903, PW000884)

Organism: Escherichia coli
Category: Metabolite Pathway / Metabolic

Reactions:
1. Transport: Hydrogen Ion [Periplasmic Space] + α-Lactose [Periplasmic Space] => Hydrogen Ion [Cytosol] + α-Lactose [Cytosol]; transporter: Lactose permease (lacY)
2. Water + α-Lactose => β-D-Galactose + β-D-Glucose; catalysed by β-galactosidase (lacZ); EC 3.2.1.23
3. Transport: Hydrogen Ion [Periplasmic Space] + β-D-Galactose [Periplasmic Space] => Hydrogen Ion [Cytosol] + β-D-Galactose [Cytosol]; transporter: Galactose-proton symporter (galP)
4. β-D-Galactose => D-Galactose; catalysed by Aldose 1-epimerase (galM)
5. D-Galactose + Adenosine triphosphate => Adenosine diphosphate + Hydrogen Ion + Galactose 1-phosphate; catalysed by Galactokinase (galK); EC 2.7.1.6
6. β-D-Glucose [Periplasmic Space] + HPr - phosphorylated [Cytosol] => β-D-Glucose 6-phosphate [Cytosol] + HPr [Cytosol]; catalysed by glucose PTS permease (ptsG, crr) in Inner Membrane; EC 2.7.1.69
7. β-D-Glucose 6-phosphate => β-D-glucose 1-phosphate; catalysed by Putative beta-phosphoglucomutase (ycjU); EC 5.4.2.6
8. β-D-glucose 1-phosphate <=> Glucose 1-phosphate; spontaneous
9. Glucose 1-phosphate + Hydrogen Ion + Uridine triphosphate => Pyrophosphate + Uridine diphosphate glucose; catalysed by UTP--glucose-1-phosphate uridylyltransferase_ (galU); EC 2.7.7.9; in Cytosol
10. Uridine diphosphate glucose <=> Uridine diphosphategalactose; catalysed by UDP-glucose 4-epimerase (galE); EC 5.1.3.2; in Cytosol
11. Uridine diphosphategalactose => Uridine diphosphate glucose; catalysed by UDP-glucose 4-epimerase (galE); in Cytoplasm
12. Galactose 1-phosphate + Uridine diphosphate glucose => Glucose 1-phosphate + Uridine diphosphategalactose; catalysed by galactose-1-phosphate uridylyltransferase (galT); in Cytosol
13. α-D-Glucose [Extracellular Space] + HPr - phosphorylated [Cytosol] => HPr [Cytosol]; catalysed by glucose PTS permease (ptsG, crr) in Inner Membrane
14. Glucose 6-phosphate => α-D-glucose-1-phosphate; catalysed by Phosphoglucomutase-1 (PGM1)
15. α-D-glucose-1-phosphate <=> Glucose 1-phosphate; spontaneous; in Cytosol

Linked pathways:
Gluconeogenesis from L-Malic Acid (SMP0000839) via Glucose 1-phosphate

Proteins:
Glucose-specific phosphotransferase enzyme IIA component (crr, P69783); PTS system glucose-specific EIICB component (ptsG, P69786); Aldose 1-epimerase (galM, P0A9C3); Beta-galactosidase (lacZ, P00722); UTP--glucose-1-phosphate uridylyltransferase_ (galU, P0AEP3); Galactokinase (galK, P0A6T3); UDP-glucose 4-epimerase (galE, P09147); Galactose-1-phosphate uridylyltransferase (galT, P09148); Phosphocarrier protein HPr (ptsH, P0AA04); Lactose permease (lacY, P02920); Phosphoglucomutase-1 (PGM1, P36871); Galactose-proton symporter (galP, P0AEP1); Putative beta-phosphoglucomutase (ycjU, P77366)

Metabolites:
Adenosine diphosphate; Adenosine triphosphate; D-Galactose; Galactose 1-phosphate; Glucose 1-phosphate; Glucose 6-phosphate; Hydrogen Ion; Pyrophosphate; Uridine diphosphate glucose; Uridine diphosphategalactose; Uridine triphosphate; Water; α-D-Glucose; α-D-glucose-1-phosphate; α-Lactose; β-D-Galactose; β-D-Glucose; β-D-Glucose 6-phosphate; β-D-glucose 1-phosphate

Description:
The degradation of galactose, also known as Leloir pathway, requires 3 main enzymes once Beta-D-galactose has been converted to galactose through an Aldose-1-epimerase. These are: galactokinase , galactose-1-phosphate uridylyltransferase and UDP-glucose 4-epimerase. Beta-D-galactose can be uptaken from the environment through a galactose proton symporter. It can also be produced by lactose degradation involving a lactose permease to uptake lactose from the environment and a beta-galactosidase to turn lactose into Beta-D-galactose. Galactose is degraded through the following process: Beta-D-galactose is introduced into the cytoplasm through a galactose proton symporter, or it can be synthesized from an alpha lactose that is introduced into the cytoplasm through a lactose permease. Alpha lactose interacts with water through a beta-galactosidase resulting in a beta-D-glucose and beta-D-galactose. Beta-D-galactose is isomerized into D-galactose. D-Galactose undergoes phosphorylation through a galactokinase, hence producing galactose 1 phosphate. On the other side of the pathway, a gluose-1-phosphate (product of the interaction of alpha-D-glucose 6-phosphate with a phosphoglucomutase resulting in a alpha-D-glucose-1-phosphate, an isomer of Glucose 1-phosphate, or an isomer of Beta-D-glucose 1-phosphate) interacts with UTP and a hydrogen ion in order to produce a uridine diphosphate glucose. This is followed by the interaction of galactose-1-phosphate with an established amount of uridine diphosphate glucose through a galactose-1-phosphate uridylyltransferase, which in turn output a glucose-1-phosphate and a uridine diphosphate galactose. The glucose -1-phosphate is transformed into a uridine diphosphate glucose through UTP--glucose-1-phosphate uridylyltransferase. The product, uridine diphosphate glucose, can undergo a reversible reaction in which it can be turned into uridine diphosphategalactose through an UDP-glucose 4-epimerase, and so the cycle can keep going as long as more lactose or galactose is imported into the cell.

References:
PMID 8647345, PMID 1537791, PMID 8169209, PMID 7961613, PMID 3158881, PMID 8905232, PMID 9278503, PMID 7966338, PMID 6313347, PMID 17126292, PMID 321007, PMID 3022232, PMID 7578103, PMID 6444453, PMID 16738553, PMID 15919996, PMID 2457575, PMID 2411636